# IL23A
Organism: Homo sapiens
Protein name: Interleukin-23 subunit alpha

Receptors in cell-cell communication lists:
IL12RB1 (Interleukin-12 receptor subunit beta-1): listed by Baccin 2019 (via LIANA), CellCall (via LIANA), CellTalkDB, ConnectomeDB2025, EMBRACE (via LIANA), Guide to Pharmacology (via LIANA), HPMR (via LIANA), LRdb, NicheNet v1, NicheNet v2, OmniPath ligrecextra, Qiao 2014, Ramilowski 2015, connectomeDB2020, iTALK; secreted ligand; literature supported; stimulation; cytokine; PMID 12023369, 11114383, 12671732, 18988627, 23331499
IL23R (Interleukin-23 receptor): listed by Baccin 2019 (via LIANA), CellCall (via LIANA), CellTalkDB, ConnectomeDB2025, Guide to Pharmacology (via LIANA), HPMR (via LIANA), LRdb, NicheNet v1, NicheNet v2, OmniPath ligrecextra, Qiao 2014, Ramilowski 2015, connectomeDB2020, iTALK; secreted ligand; literature supported; stimulation; cytokine; PMID 12023369, 29287995, 33606986, 38287195, 23331499
IL12RB2 (Interleukin-12 receptor subunit beta-2): listed by CellCall (via LIANA), CellTalkDB, LIANA consensus, LRdb, NicheNet v2, OmniPath ligrecextra; PMID 32196115
GP6 (Platelet glycoprotein VI): listed by Cellinker (via LIANA), LIANA consensus, NicheNet v2
LILRA1 (Leukocyte immunoglobulin-like receptor subfamily A member 1): listed by Cellinker (via LIANA), LIANA consensus, NicheNet v2
LILRB2 (Leukocyte immunoglobulin-like receptor subfamily B member 2): listed by Cellinker (via LIANA), LIANA consensus, NicheNet v2
SIGLEC6 (Sialic acid-binding Ig-like lectin 6): listed by Cellinker (via LIANA), LIANA consensus, NicheNet v2
ESR2 (Estrogen receptor beta): listed by NicheNet v1; predicted
IL12B (Interleukin-12 subunit beta): listed by Qiao 2014
IL12RB1+IL23R: listed by Cellinker (via LIANA)